One subsystem of OptFlux repository model iCyc792, a genome-scale metabolic model of an organism that the file does not name: 2 reactions and 2 genes.
The model file names no subsystems; reactions are grouped by the subsystem or pathway that their identifiers have in BiGG, VMH, KEGG or MetaCyc, so a group may be only a fragment of its pathway.

reaction | equation | compartment | EC | gene rule | PMID
L-Aspartate 1-carboxy-lyase | L-Aspartate + H+ -> CO2 + beta-Alanine | cytosol | 4.1.1.11 | PCC7424_4323 | -
(R)-Pantoate:beta-alanine ligase (AMP-forming) | ATP + beta-Alanine + Pantoate -> H+ + PPi + AMP + PAN | cytosol | 6.3.2.1 | PCC7424_5340 | -

Subsystem: beta-Alanine metabolism